Pimeloyl-CoA biosynthesis in Thermodesulfovibrio yellowstonii (strain ATCC 51303 / DSM 11347 / YP87)

Class: Metabolic intermediate metabolism

Sub-pathway: pimeloyl-CoA from pimelate
Step 1 of 1: 6-carboxyhexanoate--CoA ligase, gene bioW (THEYE_A0810), UniProt B5YK86, EC 6.2.1.14
  heptanedioate + ATP + CoA = 6-carboxyhexanoyl-CoA + AMP + diphosphate [RHEA:14781]
  Cofactors: Mg(2+)
  Function: Catalyzes the transformation of pimelate into pimeloyl-CoA with concomitant hydrolysis of ATP to AMP.
  Evidence for the pathway: by sequence model
